4-(5-benzo(1,3)dioxol-5-yl-4-pyridin-2-yl-1H-imidazol-2-yl)benzamide (part 21 of 119)
Homo sapiens, Comparative Toxicogenomics Database, MeSH C459179

- [NOG protein co-treated with Valproic Acid co-treated with dorsomorphin co-treated with 4-(5-benzo(1,3)dioxol-5-yl-4-pyridin-2-yl-1H-imidazol-2-yl)benzamide] results in increased expression of COL12A1 mRNA (PMID 27188386)
- [NOG protein co-treated with entinostat co-treated with dorsomorphin co-treated with 4-(5-benzo(1,3)dioxol-5-yl-4-pyridin-2-yl-1H-imidazol-2-yl)benzamide] results in increased expression of COL13A1 mRNA (PMID 27188386)
- [NOG protein co-treated with Phenylmercuric Acetate co-treated with dorsomorphin co-treated with 4-(5-benzo(1,3)dioxol-5-yl-4-pyridin-2-yl-1H-imidazol-2-yl)benzamide] results in decreased expression of COL13A1 mRNA (PMID 27188386)
- [NOG protein co-treated with trichostatin A co-treated with dorsomorphin co-treated with 4-(5-benzo(1,3)dioxol-5-yl-4-pyridin-2-yl-1H-imidazol-2-yl)benzamide] results in increased expression of COL13A1 mRNA (PMID 27188386)
- [NOG protein co-treated with Valproic Acid co-treated with dorsomorphin co-treated with 4-(5-benzo(1,3)dioxol-5-yl-4-pyridin-2-yl-1H-imidazol-2-yl)benzamide] results in increased expression of COL13A1 mRNA (PMID 27188386)
- [NOG protein co-treated with Vorinostat co-treated with dorsomorphin co-treated with 4-(5-benzo(1,3)dioxol-5-yl-4-pyridin-2-yl-1H-imidazol-2-yl)benzamide] results in increased expression of COL13A1 mRNA (PMID 27188386)
- [NOG protein co-treated with entinostat co-treated with dorsomorphin co-treated with 4-(5-benzo(1,3)dioxol-5-yl-4-pyridin-2-yl-1H-imidazol-2-yl)benzamide] results in increased expression of COL14A1 mRNA (PMID 27188386)
- [NOG protein co-treated with Panobinostat co-treated with dorsomorphin co-treated with 4-(5-benzo(1,3)dioxol-5-yl-4-pyridin-2-yl-1H-imidazol-2-yl)benzamide] results in increased expression of COL14A1 mRNA (PMID 27188386)
- [NOG protein co-treated with Valproic Acid co-treated with dorsomorphin co-treated with 4-(5-benzo(1,3)dioxol-5-yl-4-pyridin-2-yl-1H-imidazol-2-yl)benzamide] results in increased expression of COL14A1 mRNA (PMID 27188386)
- [NOG protein co-treated with Phenylmercuric Acetate co-treated with dorsomorphin co-treated with 4-(5-benzo(1,3)dioxol-5-yl-4-pyridin-2-yl-1H-imidazol-2-yl)benzamide] results in increased expression of COL18A1 mRNA (PMID 27188386)
- [NOG protein co-treated with entinostat co-treated with dorsomorphin co-treated with 4-(5-benzo(1,3)dioxol-5-yl-4-pyridin-2-yl-1H-imidazol-2-yl)benzamide] results in increased expression of COL1A1 mRNA (PMID 27188386)
- [NOG protein co-treated with mercuric bromide co-treated with dorsomorphin co-treated with 4-(5-benzo(1,3)dioxol-5-yl-4-pyridin-2-yl-1H-imidazol-2-yl)benzamide] results in increased expression of COL1A1 mRNA (PMID 27188386)
- [NOG protein co-treated with methylmercuric chloride co-treated with dorsomorphin co-treated with 4-(5-benzo(1,3)dioxol-5-yl-4-pyridin-2-yl-1H-imidazol-2-yl)benzamide] results in increased expression of COL1A1 mRNA (PMID 27188386)
- [NOG protein co-treated with Panobinostat co-treated with dorsomorphin co-treated with 4-(5-benzo(1,3)dioxol-5-yl-4-pyridin-2-yl-1H-imidazol-2-yl)benzamide] results in increased expression of COL1A1 mRNA (PMID 27188386)
- [NOG protein co-treated with Phenylmercuric Acetate co-treated with dorsomorphin co-treated with 4-(5-benzo(1,3)dioxol-5-yl-4-pyridin-2-yl-1H-imidazol-2-yl)benzamide] results in increased expression of COL1A1 mRNA (PMID 27188386)
- [NOG protein co-treated with trichostatin A co-treated with dorsomorphin co-treated with 4-(5-benzo(1,3)dioxol-5-yl-4-pyridin-2-yl-1H-imidazol-2-yl)benzamide] results in increased expression of COL1A1 mRNA (PMID 27188386)
- [NOG protein co-treated with Valproic Acid co-treated with dorsomorphin co-treated with 4-(5-benzo(1,3)dioxol-5-yl-4-pyridin-2-yl-1H-imidazol-2-yl)benzamide] results in increased expression of COL1A1 mRNA (PMID 27188386)
- [NOG protein co-treated with belinostat co-treated with dorsomorphin co-treated with 4-(5-benzo(1,3)dioxol-5-yl-4-pyridin-2-yl-1H-imidazol-2-yl)benzamide] results in increased expression of COL1A2 mRNA (PMID 27188386)
- [NOG protein co-treated with entinostat co-treated with dorsomorphin co-treated with 4-(5-benzo(1,3)dioxol-5-yl-4-pyridin-2-yl-1H-imidazol-2-yl)benzamide] results in increased expression of COL1A2 mRNA (PMID 27188386)
- [NOG protein co-treated with mercuric bromide co-treated with dorsomorphin co-treated with 4-(5-benzo(1,3)dioxol-5-yl-4-pyridin-2-yl-1H-imidazol-2-yl)benzamide] results in increased expression of COL1A2 mRNA (PMID 27188386)
- [NOG protein co-treated with methylmercuric chloride co-treated with dorsomorphin co-treated with 4-(5-benzo(1,3)dioxol-5-yl-4-pyridin-2-yl-1H-imidazol-2-yl)benzamide] results in increased expression of COL1A2 mRNA (PMID 27188386)
- [NOG protein co-treated with Panobinostat co-treated with dorsomorphin co-treated with 4-(5-benzo(1,3)dioxol-5-yl-4-pyridin-2-yl-1H-imidazol-2-yl)benzamide] results in increased expression of COL1A2 mRNA (PMID 27188386)
- [NOG protein co-treated with p-Chloromercuribenzoic Acid co-treated with dorsomorphin co-treated with 4-(5-benzo(1,3)dioxol-5-yl-4-pyridin-2-yl-1H-imidazol-2-yl)benzamide] results in increased expression of COL1A2 mRNA (PMID 27188386)
- [NOG protein co-treated with Phenylmercuric Acetate co-treated with dorsomorphin co-treated with 4-(5-benzo(1,3)dioxol-5-yl-4-pyridin-2-yl-1H-imidazol-2-yl)benzamide] results in increased expression of COL1A2 mRNA (PMID 27188386)
- [NOG protein co-treated with trichostatin A co-treated with dorsomorphin co-treated with 4-(5-benzo(1,3)dioxol-5-yl-4-pyridin-2-yl-1H-imidazol-2-yl)benzamide] results in increased expression of COL1A2 mRNA (PMID 27188386)
- [NOG protein co-treated with Valproic Acid co-treated with dorsomorphin co-treated with 4-(5-benzo(1,3)dioxol-5-yl-4-pyridin-2-yl-1H-imidazol-2-yl)benzamide] results in increased expression of COL1A2 mRNA (PMID 27188386)
- [NOG protein co-treated with Vorinostat co-treated with dorsomorphin co-treated with 4-(5-benzo(1,3)dioxol-5-yl-4-pyridin-2-yl-1H-imidazol-2-yl)benzamide] results in increased expression of COL1A2 mRNA (PMID 27188386)
- [NOG protein co-treated with entinostat co-treated with dorsomorphin co-treated with 4-(5-benzo(1,3)dioxol-5-yl-4-pyridin-2-yl-1H-imidazol-2-yl)benzamide] results in increased expression of COL21A1 mRNA (PMID 27188386)
- [NOG protein co-treated with Panobinostat co-treated with dorsomorphin co-treated with 4-(5-benzo(1,3)dioxol-5-yl-4-pyridin-2-yl-1H-imidazol-2-yl)benzamide] results in increased expression of COL21A1 mRNA (PMID 27188386)
- [NOG protein co-treated with Phenylmercuric Acetate co-treated with dorsomorphin co-treated with 4-(5-benzo(1,3)dioxol-5-yl-4-pyridin-2-yl-1H-imidazol-2-yl)benzamide] results in increased expression of COL21A1 mRNA (PMID 27188386)
- [NOG protein co-treated with trichostatin A co-treated with dorsomorphin co-treated with 4-(5-benzo(1,3)dioxol-5-yl-4-pyridin-2-yl-1H-imidazol-2-yl)benzamide] results in increased expression of COL21A1 mRNA (PMID 27188386)
- [NOG protein co-treated with Valproic Acid co-treated with dorsomorphin co-treated with 4-(5-benzo(1,3)dioxol-5-yl-4-pyridin-2-yl-1H-imidazol-2-yl)benzamide] results in increased expression of COL21A1 mRNA (PMID 27188386)
- [NOG protein co-treated with Panobinostat co-treated with dorsomorphin co-treated with 4-(5-benzo(1,3)dioxol-5-yl-4-pyridin-2-yl-1H-imidazol-2-yl)benzamide] results in increased expression of COL23A1 mRNA (PMID 27188386)
- [NOG protein co-treated with trichostatin A co-treated with dorsomorphin co-treated with 4-(5-benzo(1,3)dioxol-5-yl-4-pyridin-2-yl-1H-imidazol-2-yl)benzamide] results in increased expression of COL23A1 mRNA (PMID 27188386)
- [NOG protein co-treated with Valproic Acid co-treated with dorsomorphin co-treated with 4-(5-benzo(1,3)dioxol-5-yl-4-pyridin-2-yl-1H-imidazol-2-yl)benzamide] results in increased expression of COL23A1 mRNA (PMID 27188386)
- [NOG protein co-treated with Vorinostat co-treated with dorsomorphin co-treated with 4-(5-benzo(1,3)dioxol-5-yl-4-pyridin-2-yl-1H-imidazol-2-yl)benzamide] results in increased expression of COL23A1 mRNA (PMID 27188386)
- [NOG protein co-treated with trichostatin A co-treated with dorsomorphin co-treated with 4-(5-benzo(1,3)dioxol-5-yl-4-pyridin-2-yl-1H-imidazol-2-yl)benzamide] results in increased expression of COL27A1 mRNA (PMID 27188386)
- [NOG protein co-treated with entinostat co-treated with dorsomorphin co-treated with 4-(5-benzo(1,3)dioxol-5-yl-4-pyridin-2-yl-1H-imidazol-2-yl)benzamide] results in decreased expression of COL2A1 mRNA (PMID 27188386)
- [NOG protein co-treated with Phenylmercuric Acetate co-treated with dorsomorphin co-treated with 4-(5-benzo(1,3)dioxol-5-yl-4-pyridin-2-yl-1H-imidazol-2-yl)benzamide] results in increased expression of COL2A1 mRNA (PMID 27188386)
- [LDN 193189 co-treated with 4-(5-benzo(1,3)dioxol-5-yl-4-pyridin-2-yl-1H-imidazol-2-yl)benzamide co-treated with EGF protein co-treated with FGF2 protein] results in increased expression of COL3A1 mRNA (PMID 34480604)
- [NOG protein co-treated with mercuric bromide co-treated with dorsomorphin co-treated with 4-(5-benzo(1,3)dioxol-5-yl-4-pyridin-2-yl-1H-imidazol-2-yl)benzamide] results in increased expression of COL3A1 mRNA (PMID 27188386)
- [NOG protein co-treated with Phenylmercuric Acetate co-treated with dorsomorphin co-treated with 4-(5-benzo(1,3)dioxol-5-yl-4-pyridin-2-yl-1H-imidazol-2-yl)benzamide] results in increased expression of COL3A1 mRNA (PMID 27188386)
- [NOG protein co-treated with Phenylmercuric Acetate co-treated with dorsomorphin co-treated with 4-(5-benzo(1,3)dioxol-5-yl-4-pyridin-2-yl-1H-imidazol-2-yl)benzamide] results in increased expression of COL4A1 mRNA (PMID 27188386)
- [NOG protein co-treated with Valproic Acid co-treated with dorsomorphin co-treated with 4-(5-benzo(1,3)dioxol-5-yl-4-pyridin-2-yl-1H-imidazol-2-yl)benzamide] results in decreased expression of COL4A3 mRNA (PMID 27188386)
- [NOG protein co-treated with Vorinostat co-treated with dorsomorphin co-treated with 4-(5-benzo(1,3)dioxol-5-yl-4-pyridin-2-yl-1H-imidazol-2-yl)benzamide] results in increased expression of COL4A3 mRNA (PMID 27188386)
- [NOG protein co-treated with Vorinostat co-treated with dorsomorphin co-treated with 4-(5-benzo(1,3)dioxol-5-yl-4-pyridin-2-yl-1H-imidazol-2-yl)benzamide] results in increased expression of COL4A4 mRNA (PMID 27188386)
- [NOG protein co-treated with Valproic Acid co-treated with dorsomorphin co-treated with 4-(5-benzo(1,3)dioxol-5-yl-4-pyridin-2-yl-1H-imidazol-2-yl)benzamide] results in decreased expression of COL4A6 mRNA (PMID 27188386)
- [NOG protein co-treated with trichostatin A co-treated with dorsomorphin co-treated with 4-(5-benzo(1,3)dioxol-5-yl-4-pyridin-2-yl-1H-imidazol-2-yl)benzamide] results in increased expression of COL5A1 mRNA (PMID 27188386)
- [NOG protein co-treated with Valproic Acid co-treated with dorsomorphin co-treated with 4-(5-benzo(1,3)dioxol-5-yl-4-pyridin-2-yl-1H-imidazol-2-yl)benzamide] results in increased expression of COL5A1 mRNA (PMID 27188386)
- [NOG protein co-treated with Phenylmercuric Acetate co-treated with dorsomorphin co-treated with 4-(5-benzo(1,3)dioxol-5-yl-4-pyridin-2-yl-1H-imidazol-2-yl)benzamide] results in increased expression of COL5A2 mRNA (PMID 27188386)
- [NOG protein co-treated with trichostatin A co-treated with dorsomorphin co-treated with 4-(5-benzo(1,3)dioxol-5-yl-4-pyridin-2-yl-1H-imidazol-2-yl)benzamide] results in increased expression of COL5A2 mRNA (PMID 27188386)
- [NOG protein co-treated with Valproic Acid co-treated with dorsomorphin co-treated with 4-(5-benzo(1,3)dioxol-5-yl-4-pyridin-2-yl-1H-imidazol-2-yl)benzamide] results in increased expression of COL5A2 mRNA (PMID 27188386)
- [NOG protein co-treated with entinostat co-treated with dorsomorphin co-treated with 4-(5-benzo(1,3)dioxol-5-yl-4-pyridin-2-yl-1H-imidazol-2-yl)benzamide] results in increased expression of COL5A3 mRNA (PMID 27188386)
- [NOG protein co-treated with Panobinostat co-treated with dorsomorphin co-treated with 4-(5-benzo(1,3)dioxol-5-yl-4-pyridin-2-yl-1H-imidazol-2-yl)benzamide] results in increased expression of COL5A3 mRNA (PMID 27188386)
- [NOG protein co-treated with trichostatin A co-treated with dorsomorphin co-treated with 4-(5-benzo(1,3)dioxol-5-yl-4-pyridin-2-yl-1H-imidazol-2-yl)benzamide] results in increased expression of COL5A3 mRNA (PMID 27188386)
- [NOG protein co-treated with Valproic Acid co-treated with dorsomorphin co-treated with 4-(5-benzo(1,3)dioxol-5-yl-4-pyridin-2-yl-1H-imidazol-2-yl)benzamide] results in increased expression of COL5A3 mRNA (PMID 27188386)
- [NOG protein co-treated with entinostat co-treated with dorsomorphin co-treated with 4-(5-benzo(1,3)dioxol-5-yl-4-pyridin-2-yl-1H-imidazol-2-yl)benzamide] results in increased expression of COL6A1 mRNA (PMID 27188386)
- [NOG protein co-treated with Panobinostat co-treated with dorsomorphin co-treated with 4-(5-benzo(1,3)dioxol-5-yl-4-pyridin-2-yl-1H-imidazol-2-yl)benzamide] results in increased expression of COL6A1 mRNA (PMID 27188386)
- [NOG protein co-treated with trichostatin A co-treated with dorsomorphin co-treated with 4-(5-benzo(1,3)dioxol-5-yl-4-pyridin-2-yl-1H-imidazol-2-yl)benzamide] results in increased expression of COL6A1 mRNA (PMID 27188386)
- [NOG protein co-treated with Valproic Acid co-treated with dorsomorphin co-treated with 4-(5-benzo(1,3)dioxol-5-yl-4-pyridin-2-yl-1H-imidazol-2-yl)benzamide] results in increased expression of COL6A2 mRNA (PMID 27188386)
- [NOG protein co-treated with entinostat co-treated with dorsomorphin co-treated with 4-(5-benzo(1,3)dioxol-5-yl-4-pyridin-2-yl-1H-imidazol-2-yl)benzamide] results in increased expression of COL6A3 mRNA (PMID 27188386)
- [NOG protein co-treated with mercuric bromide co-treated with dorsomorphin co-treated with 4-(5-benzo(1,3)dioxol-5-yl-4-pyridin-2-yl-1H-imidazol-2-yl)benzamide] results in increased expression of COL6A3 mRNA (PMID 27188386)
- [NOG protein co-treated with Panobinostat co-treated with dorsomorphin co-treated with 4-(5-benzo(1,3)dioxol-5-yl-4-pyridin-2-yl-1H-imidazol-2-yl)benzamide] results in increased expression of COL6A3 mRNA (PMID 27188386)
- [NOG protein co-treated with Phenylmercuric Acetate co-treated with dorsomorphin co-treated with 4-(5-benzo(1,3)dioxol-5-yl-4-pyridin-2-yl-1H-imidazol-2-yl)benzamide] results in increased expression of COL6A3 mRNA (PMID 27188386)
- [NOG protein co-treated with trichostatin A co-treated with dorsomorphin co-treated with 4-(5-benzo(1,3)dioxol-5-yl-4-pyridin-2-yl-1H-imidazol-2-yl)benzamide] results in increased expression of COL6A3 mRNA (PMID 27188386)
- [NOG protein co-treated with Valproic Acid co-treated with dorsomorphin co-treated with 4-(5-benzo(1,3)dioxol-5-yl-4-pyridin-2-yl-1H-imidazol-2-yl)benzamide] results in increased expression of COL6A3 mRNA (PMID 27188386)
- [NOG protein co-treated with Valproic Acid co-treated with dorsomorphin co-treated with 4-(5-benzo(1,3)dioxol-5-yl-4-pyridin-2-yl-1H-imidazol-2-yl)benzamide] results in increased expression of COL6A6 mRNA (PMID 27188386)
- [NOG protein co-treated with Phenylmercuric Acetate co-treated with dorsomorphin co-treated with 4-(5-benzo(1,3)dioxol-5-yl-4-pyridin-2-yl-1H-imidazol-2-yl)benzamide] results in increased expression of COL7A1 mRNA (PMID 27188386)
- [NOG protein co-treated with mercuric bromide co-treated with dorsomorphin co-treated with 4-(5-benzo(1,3)dioxol-5-yl-4-pyridin-2-yl-1H-imidazol-2-yl)benzamide] results in increased expression of COL8A1 mRNA (PMID 27188386)
- [NOG protein co-treated with Phenylmercuric Acetate co-treated with dorsomorphin co-treated with 4-(5-benzo(1,3)dioxol-5-yl-4-pyridin-2-yl-1H-imidazol-2-yl)benzamide] results in increased expression of COL8A1 mRNA (PMID 27188386)
- [NOG protein co-treated with entinostat co-treated with dorsomorphin co-treated with 4-(5-benzo(1,3)dioxol-5-yl-4-pyridin-2-yl-1H-imidazol-2-yl)benzamide] results in increased expression of COL8A2 mRNA (PMID 27188386)
- [NOG protein co-treated with entinostat co-treated with dorsomorphin co-treated with 4-(5-benzo(1,3)dioxol-5-yl-4-pyridin-2-yl-1H-imidazol-2-yl)benzamide] results in decreased expression of COL9A1 mRNA (PMID 27188386)
- [NOG protein co-treated with Phenylmercuric Acetate co-treated with dorsomorphin co-treated with 4-(5-benzo(1,3)dioxol-5-yl-4-pyridin-2-yl-1H-imidazol-2-yl)benzamide] results in decreased expression of COL9A1 mRNA (PMID 27188386)
- [NOG protein co-treated with Valproic Acid co-treated with dorsomorphin co-treated with 4-(5-benzo(1,3)dioxol-5-yl-4-pyridin-2-yl-1H-imidazol-2-yl)benzamide] results in decreased expression of COL9A1 mRNA (PMID 27188386)
- [NOG protein co-treated with Valproic Acid co-treated with dorsomorphin co-treated with 4-(5-benzo(1,3)dioxol-5-yl-4-pyridin-2-yl-1H-imidazol-2-yl)benzamide] results in increased expression of COL9A2 mRNA (PMID 27188386)
- [NOG protein co-treated with Vorinostat co-treated with dorsomorphin co-treated with 4-(5-benzo(1,3)dioxol-5-yl-4-pyridin-2-yl-1H-imidazol-2-yl)benzamide] results in increased expression of COL9A2 mRNA (PMID 27188386)
- [NOG protein co-treated with entinostat co-treated with dorsomorphin co-treated with 4-(5-benzo(1,3)dioxol-5-yl-4-pyridin-2-yl-1H-imidazol-2-yl)benzamide] results in increased expression of COL9A3 mRNA (PMID 27188386)
- [NOG protein co-treated with methylmercuric chloride co-treated with dorsomorphin co-treated with 4-(5-benzo(1,3)dioxol-5-yl-4-pyridin-2-yl-1H-imidazol-2-yl)benzamide] results in increased expression of COL9A3 mRNA (PMID 27188386)
- [NOG protein co-treated with Panobinostat co-treated with dorsomorphin co-treated with 4-(5-benzo(1,3)dioxol-5-yl-4-pyridin-2-yl-1H-imidazol-2-yl)benzamide] results in increased expression of COL9A3 mRNA (PMID 27188386)
- [NOG protein co-treated with Panobinostat co-treated with dorsomorphin co-treated with 4-(5-benzo(1,3)dioxol-5-yl-4-pyridin-2-yl-1H-imidazol-2-yl)benzamide] results in increased expression of COLEC12 mRNA (PMID 27188386)
- [NOG protein co-treated with Phenylmercuric Acetate co-treated with dorsomorphin co-treated with 4-(5-benzo(1,3)dioxol-5-yl-4-pyridin-2-yl-1H-imidazol-2-yl)benzamide] results in increased expression of COLEC12 mRNA (PMID 27188386)
- [NOG protein co-treated with trichostatin A co-treated with dorsomorphin co-treated with 4-(5-benzo(1,3)dioxol-5-yl-4-pyridin-2-yl-1H-imidazol-2-yl)benzamide] results in increased expression of COLEC12 mRNA (PMID 27188386)
- [NOG protein co-treated with Valproic Acid co-treated with dorsomorphin co-treated with 4-(5-benzo(1,3)dioxol-5-yl-4-pyridin-2-yl-1H-imidazol-2-yl)benzamide] results in increased expression of COLEC12 mRNA (PMID 27188386)
- [NOG protein co-treated with Vorinostat co-treated with dorsomorphin co-treated with 4-(5-benzo(1,3)dioxol-5-yl-4-pyridin-2-yl-1H-imidazol-2-yl)benzamide] results in increased expression of COLEC12 mRNA (PMID 27188386)
- [NOG protein co-treated with belinostat co-treated with dorsomorphin co-treated with 4-(5-benzo(1,3)dioxol-5-yl-4-pyridin-2-yl-1H-imidazol-2-yl)benzamide] results in decreased expression of COLGALT2 mRNA (PMID 27188386)
- [NOG protein co-treated with entinostat co-treated with dorsomorphin co-treated with 4-(5-benzo(1,3)dioxol-5-yl-4-pyridin-2-yl-1H-imidazol-2-yl)benzamide] results in decreased expression of COLGALT2 mRNA (PMID 27188386)
- [NOG protein co-treated with mercuric bromide co-treated with dorsomorphin co-treated with 4-(5-benzo(1,3)dioxol-5-yl-4-pyridin-2-yl-1H-imidazol-2-yl)benzamide] results in decreased expression of COLGALT2 mRNA (PMID 27188386)
- [NOG protein co-treated with Panobinostat co-treated with dorsomorphin co-treated with 4-(5-benzo(1,3)dioxol-5-yl-4-pyridin-2-yl-1H-imidazol-2-yl)benzamide] results in decreased expression of COLGALT2 mRNA (PMID 27188386)
- [NOG protein co-treated with p-Chloromercuribenzoic Acid co-treated with dorsomorphin co-treated with 4-(5-benzo(1,3)dioxol-5-yl-4-pyridin-2-yl-1H-imidazol-2-yl)benzamide] results in decreased expression of COLGALT2 mRNA (PMID 27188386)
- [NOG protein co-treated with Valproic Acid co-treated with dorsomorphin co-treated with 4-(5-benzo(1,3)dioxol-5-yl-4-pyridin-2-yl-1H-imidazol-2-yl)benzamide] results in decreased expression of COLGALT2 mRNA (PMID 27188386)
- [NOG protein co-treated with Valproic Acid co-treated with dorsomorphin co-treated with 4-(5-benzo(1,3)dioxol-5-yl-4-pyridin-2-yl-1H-imidazol-2-yl)benzamide] results in increased expression of COMMD1 mRNA (PMID 27188386)
- [NOG protein co-treated with Valproic Acid co-treated with dorsomorphin co-treated with 4-(5-benzo(1,3)dioxol-5-yl-4-pyridin-2-yl-1H-imidazol-2-yl)benzamide] results in increased expression of COMMD9 mRNA (PMID 27188386)
- [NOG protein co-treated with belinostat co-treated with dorsomorphin co-treated with 4-(5-benzo(1,3)dioxol-5-yl-4-pyridin-2-yl-1H-imidazol-2-yl)benzamide] results in increased expression of COMTD1 mRNA (PMID 27188386)
- [NOG protein co-treated with entinostat co-treated with dorsomorphin co-treated with 4-(5-benzo(1,3)dioxol-5-yl-4-pyridin-2-yl-1H-imidazol-2-yl)benzamide] results in increased expression of COMTD1 mRNA (PMID 27188386)
- [NOG protein co-treated with Panobinostat co-treated with dorsomorphin co-treated with 4-(5-benzo(1,3)dioxol-5-yl-4-pyridin-2-yl-1H-imidazol-2-yl)benzamide] results in increased expression of COMTD1 mRNA (PMID 27188386)
- [NOG protein co-treated with Phenylmercuric Acetate co-treated with dorsomorphin co-treated with 4-(5-benzo(1,3)dioxol-5-yl-4-pyridin-2-yl-1H-imidazol-2-yl)benzamide] results in increased expression of COMTD1 mRNA (PMID 27188386)
- [NOG protein co-treated with Valproic Acid co-treated with dorsomorphin co-treated with 4-(5-benzo(1,3)dioxol-5-yl-4-pyridin-2-yl-1H-imidazol-2-yl)benzamide] results in increased expression of COMTD1 mRNA (PMID 27188386)
- [LDN 193189 co-treated with 4-(5-benzo(1,3)dioxol-5-yl-4-pyridin-2-yl-1H-imidazol-2-yl)benzamide co-treated with FGF2 protein] results in decreased expression of COPG1 protein (PMID 37664457)
- [NOG protein co-treated with p-Chloromercuribenzoic Acid co-treated with dorsomorphin co-treated with 4-(5-benzo(1,3)dioxol-5-yl-4-pyridin-2-yl-1H-imidazol-2-yl)benzamide] results in increased expression of COPG2IT1 mRNA (PMID 27188386)
- [LDN 193189 co-treated with 4-(5-benzo(1,3)dioxol-5-yl-4-pyridin-2-yl-1H-imidazol-2-yl)benzamide co-treated with FGF2 protein] results in increased expression of COPS2 protein (PMID 37664457)
- [LDN 193189 co-treated with 4-(5-benzo(1,3)dioxol-5-yl-4-pyridin-2-yl-1H-imidazol-2-yl)benzamide co-treated with FGF2 protein] results in increased expression of COPS3 protein (PMID 37664457)
- [LDN 193189 co-treated with 4-(5-benzo(1,3)dioxol-5-yl-4-pyridin-2-yl-1H-imidazol-2-yl)benzamide co-treated with FGF2 protein] results in increased expression of COPS4 protein (PMID 37664457)
- [LDN 193189 co-treated with 4-(5-benzo(1,3)dioxol-5-yl-4-pyridin-2-yl-1H-imidazol-2-yl)benzamide co-treated with FGF2 protein] results in increased expression of COPS5 protein (PMID 37664457)
- [LDN 193189 co-treated with 4-(5-benzo(1,3)dioxol-5-yl-4-pyridin-2-yl-1H-imidazol-2-yl)benzamide co-treated with FGF2 protein] results in increased expression of COPS6 protein (PMID 37664457)
- [LDN 193189 co-treated with 4-(5-benzo(1,3)dioxol-5-yl-4-pyridin-2-yl-1H-imidazol-2-yl)benzamide co-treated with FGF2 protein] results in increased expression of COPS7B protein (PMID 37664457)
- [NOG protein co-treated with mercuric bromide co-treated with dorsomorphin co-treated with 4-(5-benzo(1,3)dioxol-5-yl-4-pyridin-2-yl-1H-imidazol-2-yl)benzamide] results in decreased expression of COPS8 mRNA (PMID 27188386)
- [NOG protein co-treated with trichostatin A co-treated with dorsomorphin co-treated with 4-(5-benzo(1,3)dioxol-5-yl-4-pyridin-2-yl-1H-imidazol-2-yl)benzamide] results in decreased expression of COPS8 mRNA (PMID 27188386)
- [NOG protein co-treated with Valproic Acid co-treated with dorsomorphin co-treated with 4-(5-benzo(1,3)dioxol-5-yl-4-pyridin-2-yl-1H-imidazol-2-yl)benzamide] results in decreased expression of COQ2 mRNA (PMID 27188386)
- [NOG protein co-treated with Valproic Acid co-treated with dorsomorphin co-treated with 4-(5-benzo(1,3)dioxol-5-yl-4-pyridin-2-yl-1H-imidazol-2-yl)benzamide] results in increased expression of CORO1A mRNA (PMID 27188386)
- [NOG protein co-treated with Valproic Acid co-treated with dorsomorphin co-treated with 4-(5-benzo(1,3)dioxol-5-yl-4-pyridin-2-yl-1H-imidazol-2-yl)benzamide] results in increased expression of CORO1C mRNA (PMID 27188386)
- [NOG protein co-treated with entinostat co-treated with dorsomorphin co-treated with 4-(5-benzo(1,3)dioxol-5-yl-4-pyridin-2-yl-1H-imidazol-2-yl)benzamide] results in increased expression of CORO2A mRNA (PMID 27188386)
- [NOG protein co-treated with Panobinostat co-treated with dorsomorphin co-treated with 4-(5-benzo(1,3)dioxol-5-yl-4-pyridin-2-yl-1H-imidazol-2-yl)benzamide] results in increased expression of CORO2A mRNA (PMID 27188386)
- [NOG protein co-treated with Phenylmercuric Acetate co-treated with dorsomorphin co-treated with 4-(5-benzo(1,3)dioxol-5-yl-4-pyridin-2-yl-1H-imidazol-2-yl)benzamide] results in increased expression of CORO2A mRNA (PMID 27188386)
- [NOG protein co-treated with trichostatin A co-treated with dorsomorphin co-treated with 4-(5-benzo(1,3)dioxol-5-yl-4-pyridin-2-yl-1H-imidazol-2-yl)benzamide] results in increased expression of CORO2A mRNA (PMID 27188386)
- [NOG protein co-treated with Valproic Acid co-treated with dorsomorphin co-treated with 4-(5-benzo(1,3)dioxol-5-yl-4-pyridin-2-yl-1H-imidazol-2-yl)benzamide] results in increased expression of CORO2A mRNA (PMID 27188386)
- [NOG protein co-treated with Vorinostat co-treated with dorsomorphin co-treated with 4-(5-benzo(1,3)dioxol-5-yl-4-pyridin-2-yl-1H-imidazol-2-yl)benzamide] results in increased expression of CORO2A mRNA (PMID 27188386)
- [NOG protein co-treated with Vorinostat co-treated with dorsomorphin co-treated with 4-(5-benzo(1,3)dioxol-5-yl-4-pyridin-2-yl-1H-imidazol-2-yl)benzamide] results in increased expression of CORO7 mRNA (PMID 27188386)
- [LDN 193189 co-treated with 4-(5-benzo(1,3)dioxol-5-yl-4-pyridin-2-yl-1H-imidazol-2-yl)benzamide co-treated with FGF2 protein] results in increased expression of COTL1 protein (PMID 37664457)
- [NOG protein co-treated with methylmercuric chloride co-treated with dorsomorphin co-treated with 4-(5-benzo(1,3)dioxol-5-yl-4-pyridin-2-yl-1H-imidazol-2-yl)benzamide] results in increased expression of COTL1 mRNA (PMID 27188386)
- [NOG protein co-treated with Phenylmercuric Acetate co-treated with dorsomorphin co-treated with 4-(5-benzo(1,3)dioxol-5-yl-4-pyridin-2-yl-1H-imidazol-2-yl)benzamide] results in increased expression of COTL1 mRNA (PMID 27188386)
- [NOG protein co-treated with entinostat co-treated with dorsomorphin co-treated with 4-(5-benzo(1,3)dioxol-5-yl-4-pyridin-2-yl-1H-imidazol-2-yl)benzamide] results in decreased expression of COX11 mRNA (PMID 27188386)
- [NOG protein co-treated with Valproic Acid co-treated with dorsomorphin co-treated with 4-(5-benzo(1,3)dioxol-5-yl-4-pyridin-2-yl-1H-imidazol-2-yl)benzamide] results in decreased expression of COX19 mRNA (PMID 27188386)
- [LDN 193189 co-treated with 4-(5-benzo(1,3)dioxol-5-yl-4-pyridin-2-yl-1H-imidazol-2-yl)benzamide co-treated with FGF2 protein] results in decreased expression of COX2 protein (PMID 37664457)
- [LDN 193189 co-treated with 4-(5-benzo(1,3)dioxol-5-yl-4-pyridin-2-yl-1H-imidazol-2-yl)benzamide co-treated with FGF2 protein] results in decreased expression of COX4I1 protein (PMID 37664457)
- [LDN 193189 co-treated with 4-(5-benzo(1,3)dioxol-5-yl-4-pyridin-2-yl-1H-imidazol-2-yl)benzamide co-treated with FGF2 protein] results in decreased expression of COX5A protein (PMID 37664457)
- [LDN 193189 co-treated with 4-(5-benzo(1,3)dioxol-5-yl-4-pyridin-2-yl-1H-imidazol-2-yl)benzamide co-treated with FGF2 protein] results in decreased expression of COX5B protein (PMID 37664457)
- [LDN 193189 co-treated with 4-(5-benzo(1,3)dioxol-5-yl-4-pyridin-2-yl-1H-imidazol-2-yl)benzamide co-treated with FGF2 protein] results in decreased expression of COX6C protein (PMID 37664457)
- [LDN 193189 co-treated with 4-(5-benzo(1,3)dioxol-5-yl-4-pyridin-2-yl-1H-imidazol-2-yl)benzamide co-treated with FGF2 protein] results in decreased expression of COX7A2 protein (PMID 37664457)
- [NOG protein co-treated with Valproic Acid co-treated with dorsomorphin co-treated with 4-(5-benzo(1,3)dioxol-5-yl-4-pyridin-2-yl-1H-imidazol-2-yl)benzamide] results in increased expression of COX7B mRNA (PMID 27188386)
- [LDN 193189 co-treated with 4-(5-benzo(1,3)dioxol-5-yl-4-pyridin-2-yl-1H-imidazol-2-yl)benzamide co-treated with FGF2 protein] results in decreased expression of COXFA4 protein (PMID 37664457)
- [NOG protein co-treated with Phenylmercuric Acetate co-treated with dorsomorphin co-treated with 4-(5-benzo(1,3)dioxol-5-yl-4-pyridin-2-yl-1H-imidazol-2-yl)benzamide] results in decreased expression of CPAMD8 mRNA (PMID 27188386)
- [NOG protein co-treated with trichostatin A co-treated with dorsomorphin co-treated with 4-(5-benzo(1,3)dioxol-5-yl-4-pyridin-2-yl-1H-imidazol-2-yl)benzamide] results in decreased expression of CPAP mRNA (PMID 27188386)
- [NOG protein co-treated with trichostatin A co-treated with dorsomorphin co-treated with 4-(5-benzo(1,3)dioxol-5-yl-4-pyridin-2-yl-1H-imidazol-2-yl)benzamide] results in decreased expression of CPD mRNA (PMID 27188386)
- [NOG protein co-treated with mercuric bromide co-treated with dorsomorphin co-treated with 4-(5-benzo(1,3)dioxol-5-yl-4-pyridin-2-yl-1H-imidazol-2-yl)benzamide] results in increased expression of CPE mRNA (PMID 27188386)
- [NOG protein co-treated with Panobinostat co-treated with dorsomorphin co-treated with 4-(5-benzo(1,3)dioxol-5-yl-4-pyridin-2-yl-1H-imidazol-2-yl)benzamide] results in increased expression of CPE mRNA (PMID 27188386)
